Glycerophospholipid metabolism in an unnamed organism
Subsystem of hp26695 (BioModels MODEL2404260001), a genome-scale metabolic model of an unnamed organism. It holds 4 reactions and 2 genes.
The model assigns no subsystems; reactions are grouped by the KEGG pathway of their KEGG reaction, so a group may be only a fragment of its pathway.

reaction | equation | compartment | EC | gene rule | PMID
aglp acyltransferase | 1 Acyl sn glycerol 3 phosphate C1920H3622O700P100 <=> Phosphatidic acid Hp specific + CoA | cytosol | 2.3.1.51 | plsC [HP1348] | -
Ethanolamine ammonia-lyase | Ethanolamine => Acetaldehyde + Ammonium | cytosol | 4.3.1.7 | - | -
Glycerol 3 phosphate dehydrogenase  NAD | Dihydroxyacetone phosphate + H+ + NADH <=> Glycerol 3-phosphate + NAD+ | cytosol | 1.1.1.8, 1.1.1.94 | gpsA [HP0961] | -
Glycerol-3-phosphate dehydrogenase (NADP) | Glycerol 3-phosphate + NADP+ <=> Dihydroxyacetone phosphate + H+ + NADPH | cytosol | 1.1.1.94 | gpsA [HP0961] | -

Genes: gpsA, plsC